Shikimate dehydrogenase (NADP(+)) (gene AROE, UniProt B9E6Y4, HMDBP12864); also called SDH

Organism: Macrococcoides caseolyticum JCSC5402
EC: 1.1.1.25
Specific function: Involved in the biosynthesis of the chorismate, which leads to the biosynthesis of aromatic amino acids. Catalyzes the reversible NADPH linked reduction of 3-dehydroshikimate (DHSA) to yield shikimate (SA).
Domains: Shikimate_DH (PF01488), Shikimate_dh_N (PF08501), SDH_C (PF18317)

Associated metabolites
D-Erythrose

Pathways
Biosynthesis of amino acids (map01230); Biosynthesis of secondary metabolites (map01110); chorismate biosynthesis; Phenylalanine, tyrosine and tryptophan biosynthesis (map00400)

Gene Ontology
Biological process: cellular amino acid biosynthetic process; aromatic amino acid family biosynthetic process; chorismate biosynthetic process; shikimate metabolic process
Molecular function: NADP binding; shikimate 3-dehydrogenase (NADP+) activity

References
PMID 19074389